CD38
Organism: Homo sapiens
Protein name: ADP-ribosyl cyclase/cyclic ADP-ribose hydrolase 1

Ligands in cell-cell communication lists:
- PECAM1 (Platelet endothelial cell adhesion molecule): listed by Baccin 2019 (via LIANA), CellChatDB v2, CellPhoneDB v5, Cellinker (via LIANA), ConnectomeDB2025, ICELLNET v2, LIANA consensus, LRdb, NicheNet v2, connectomeDB2020; PECAM2 signalling; cell-cell contact; receptor-receptor; Cell adhesion; plasma membrane ligand; PMID 26407101, 9551996
- Adenosine diphosphate ribose: listed by MEBOCOST; metabolite transporter